Redundant paths between the crosstalk of MAPK and focal adhesion pathways
Network features suggest new hepatocellular carcinoma treatment strategies. Orit Lavi, et al. BMC Syst Biol. 2014;8:88-88. PMC4236726, F3

Redundant paths between the crosstalk of MAPK and focal adhesion pathways. (A) The sub-network of pathways that engage in crosstalk with either the MAPK pathway or the Focal Adhesion pathway are shown in yellow. Among them, pathways that are targeted by the drug sorafenib are red, pathways with the highest node degree (the first 8 hubs, see list in Figure A) are blue, and the immune system pathways (with highest node degree, see list in Figure A) are green. The 63 redundant 3-node circles included in this crosstalk highlight the complexity of targeting this crosstalk with an indirect approach, but on the other hand indicate its importance due to the many regulators, among them being the hubs, the immune system, and pathways targeted by sorafenib. (B) The redundant 3-node circles can be grouped based on their pathway categories (category shown in magenta), so a more compact meaningful representation of those circles can be written: instead of 63 pathway circles, we have 23 category circles. For example, 9 of the 3-node circles are from the Infectious Diseases category, and 6 others are from the Immune System category. (C) All pathway categories with degree above 1.

Text mining of the figure suggests these Homo sapiens genes: MAPK3, MAPK1, MAPK13, MAPK14, MAPK12, MAPK9, MAPK8, MAPK10, MAPK11
